EC 2.2.1.6: acetolactate synthase (BRENDA) (part 15 of 20)
Reaction: 2 pyruvate = 2-acetolactate + CO2

Variants (continued):
- D376E (the resistance mutation causes more than 200fold resistance to tribenuron-methyl and also greatly reduces the enzyme sensitivity to tribenuron-methyl and increases enzyme binding affinity for the substrate pyruvate); Descurainia sophia [Yang 2018]
- D379E (naturally occuring mutation); Saccharomyces cerevisiae [Duggleby 2008]
- D379G (naturally occuring mutation); Saccharomyces cerevisiae [Duggleby 2008]
- D379N (naturally occuring mutation); Saccharomyces cerevisiae [Duggleby 2008]
- D379P (naturally occuring mutation); Saccharomyces cerevisiae [Duggleby 2008]
- D379S (naturally occuring mutation); Saccharomyces cerevisiae [Duggleby 2008]
- D379V (naturally occuring mutation); Saccharomyces cerevisiae [Duggleby 2008]
- D379W (naturally occuring mutation); Saccharomyces cerevisiae [Duggleby 2008]
- D428E (8% activity compared to wild-type); Escherichia coli [Bar-Ilan 2001]
- D428N (8% activity compared to wild-type); Escherichia coli [Bar-Ilan 2001]
- DELTA567 (deletion of entire C-terminus including mobile loop and C-terminal lid, no enzymic activity); Nicotiana tabacum [Kim 2004]
- DELTA567-582 (deletion of mobile loop region 4.5% of activity compared to wild-type, increase in activation constant of thiamine diphosphate); Nicotiana tabacum [Kim 2004]
- DELTA598 (deletion of c-terminus maintaining mobile loop and C-terminal lid, 1.2% of activity compared to wild-type); Nicotiana tabacum [Kim 2004]
- DELTA630 (deletion of C-terminal lid, 4.5% of activity compared to wild-type, increase in activation constant of thiamine diphosphate); Nicotiana tabacum [Kim 2004]
- DeltaQ217 (mutation in subunit ilvB, mutant enzyme is activated by valine and resisitant to 3-chlorobutanoate and norleucine); Streptomyces virginiae [Kopecky 2008]
- DeltaQ217 (mutation in the beta-domain of the catalytic subunit, affecting regulation by valine. Mutation is located on the surface of the catalytic subunit dimer and lowers the interaction with the regulatory subunit); Streptomyces virginiae [Kyselkova 2010]
- DELTAW548 (deletion of residue W548 leads to the tetramer dissociation of the enzyme without reducing the activity. The deletion contributes to multi-family herbicides tolerance); Oryza sativa Japonica Group [Fang 2020]
- E139A (mutation in a conservative loop near the active center, mutant enzyme is activated by valine and resistant to 2-oxobutanoate); Streptomyces virginiae [Kopecky 2008]
- E139A (mutation in the alpha-domain of the catalytic subunit, affecting regulation by valine. Mutation is located on the surface of the catalytic subunit dimer and lowers the interaction with the regulatory subunit); Streptomyces virginiae [Kyselkova 2010]
- E47A (8% activity compared to wild-type); Escherichia coli [Bar-Ilan 2001]
- E47A (about 5% of wild-type activity); Escherichia coli [Vyazmensky 2011]
- E47Q (10% activity compared to wild-type); Escherichia coli [Bar-Ilan 2001]
- E47Q (about 5% of wild-type activity); Escherichia coli [Vyazmensky 2011]
- E49A (site-directed mutagenesis, the mutant shows decreased activities and weakened thiamine diphosphate binding. The Km for substrate pyruvate is 22fold higher than that of the wild-type cALS. In addition, the E49A mutation also has a drastic effect on cofactor thiamine diphosphate activation. The half-saturating concentration (Kc) for thiamine diphosphate is 2000fold higher than that of wild-type cALS); Enterococcus faecalis [Lee 2013a]
- E49A (the mutation causes a 190fold reduction in affinity for thiamine diphosphate); Enterococcus faecalis [Lee 2013a]
- E49D (site-directed mutagenesis, the mutant exhibits normal substrate kinetics, with the Km for pyruvate equal to that of wild-type cALS); Enterococcus faecalis [Lee 2013a]
- E49D (the mutation causes a 150fold reduction in affinity for thiamine diphosphate); Enterococcus faecalis [Lee 2013a]
- E49Q (site-directed mutagenesis, the mutant shows decreased activities and weakened thiamine diphosphate binding, the Kc for ThDP that is 3600fold higher than that of wild-type cALS); Enterococcus faecalis [Lee 2013a]
- E49Q (the mutant causes a 170fold reduction in affinity for thiamine diphosphate shows 7% of wild type activity); Enterococcus faecalis [Lee 2013a]
- E60A (about 48% of wild-type activity); Escherichia coli [Belenky 2012]
- E60Q (about 1% of wild-type activity); Escherichia coli [Belenky 2012]
- E85A (site-directed mutagenesis, the mutation leads to severe drop in catalyticactivity with reduced affinity toward thiamine diphosphate, , the enzyme shows reduced activity compared to the wild-type enzyme); Mycobacterium tuberculosis [Baig 2014]
- E85A (the mutation leads to severe drop in catalytic activity (0.08% of wild type activity) with reduced affinity toward thiamine diphosphate); Mycobacterium tuberculosis [Baig 2014]
- E85A (the mutation leads to severe drop in catalytic activity with reduced affinity toward thiamine diphosphate); Mycobacterium tuberculosis [Baig 2014]
- E85D (site-directed mutagenesis, the mutation leads to severe drop in catalyticactivity with reduced affinity toward thiamine diphosphate); Mycobacterium tuberculosis [Baig 2014]
- E85D (the mutation leads to severe drop in catalytic activity (2.23% of wild type activity) with reduced affinity toward thiamine diphosphate); Mycobacterium tuberculosis [Baig 2014]
- E85Q (site-directed mutagenesis, the mutation leads to severe drop in catalyticactivity with reduced affinity toward thiamine diphosphate); Mycobacterium tuberculosis [Baig 2014]
- E85Q (the mutation leads to severe drop in catalytic activity (1.2% of wild type activity) with reduced affinity toward thiamine diphosphate); Mycobacterium tuberculosis [Baig 2014]
- F109M (both substrate affinity and kcat are significantly compromised. The specificity for 2-ketobutyrate as acceptor is not altered); Escherichia coli [Steinmetz 2010]
- F147A (4fold decrease in vmax value, strong resistance to sulfonylurea inhibitors); Mycobacterium tuberculosis [Choi 2010]
- F147R (2.5fold decrease in vmax value, strong resistance to sulfonylurea inhibitors); Mycobacterium tuberculosis [Choi 2010]
- F180A/K230A/R351A/W548A (mutations decrease the estimated free energy of binding by 67% for imazapic, 62% for imazaquin, and 64% for imazethapyr); Oryza sativa Japonica Group [Buffon 2020]
- F180R (the naturally occuring mutation reduces the enzyme's sensitivity to herbicides); Oryza sativa [Kawai 2007]
- F204A (site-directed mutagenesis, the mutant shows reduced stimulation by MgATP2- and decreased Ki with valine compared to the wild-type enzyme); Saccharomyces cerevisiae [Lee 2006]
- F577D (naturally occuring mutation); Nicotiana tabacum [Duggleby 2008]
- F577E (naturally occuring mutation); Nicotiana tabacum [Duggleby 2008]
- F590C (naturally occuring mutation); Saccharomyces cerevisiae [Duggleby 2008]
- F590G (naturally occuring mutation); Saccharomyces cerevisiae [Duggleby 2008]
- F590L (naturally occuring mutation); Saccharomyces cerevisiae [Duggleby 2008]
- F590N (naturally occuring mutation); Saccharomyces cerevisiae [Duggleby 2008]
- F590R (naturally occuring mutation); Saccharomyces cerevisiae [Duggleby 2008]
- G116N (naturally occuring mutation); Saccharomyces cerevisiae [Duggleby 2008]
- G116S (naturally occuring mutation); Saccharomyces cerevisiae [Duggleby 2008]
- G121A (Nicotiana tabacum plants with transplastomic expression of mutant are specifically tolerant to pyrimidinylcarboxylate, imidazolinon, and sulfonylurea/pyrimidinylcarboxylate herbicides, respectively); Arabidopsis thaliana [Shimizu 2008]
- G14A site-directed mutagenesis of the regulatory subunit, the mutant is resistant to inhibition by valine; Escherichia coli [Kaplun 2006]
- G14D site-directed mutagenesis of the regulatory subunit, the mutant is resistant to inhibition by valine; Escherichia coli [Kaplun 2006]
- G16D (mutation in the N-terminal part of the regulatory subunit ilvN, affecting regulation by valine. Mutation considerably reduces the interaction of the subunits); Streptomyces virginiae [Kyselkova 2010]
- G16D/E105stop (no enzymic activity after in vitro reconstitution with large subunit); Streptomyces virginiae [Kopecky 1999]
- G654D (mutant isolated from Ontario population. Mutant confers resistance to herbicide imazethapyr, and cross-resistance to nicosulfuron and flucarbazone); Setaria viridis [Laplante 2009]
- G95A (the naturally occuring mutation leads to resistance against pyrimidinyl carboxy herbicides, e.g. bispyribac-sodium); Oryza sativa [Okuzaki 2007]
- H111F (site-directed mutagenesis, the mutant enzyme exhibits about 50fold lower specific activity with significant reduction in kcat compared to the wild-type enzyme); Enterococcus faecalis [Lee 2015]
- H111F (the mutant displays 26fold increase in Km value compared to the wild type enzyme); Enterococcus faecalis [Lee 2015]
- H111R (site-directed mutagenesis, the mutant enzyme exhibits increasedspecific activity and kcat compared to the wild-type enzyme); Enterococcus faecalis [Lee 2015]
- H111R (the mutant displays 17fold increase in Km value compared to the wild type enzyme); Enterococcus faecalis [Lee 2015]
- H181A (site-directed mutagenesis, the mutant shows reduced stimulation by MgATP2- and decreased Ki with valine compared to the wild-type enzyme); Saccharomyces cerevisiae [Lee 2006]
- H205A (site-directed mutagenesis, the mutant shows reduced stimulation by MgATP2- and decreased Ki with valine compared to the wild-type enzyme); Saccharomyces cerevisiae [Lee 2006]
- H219A (site-directed mutagenesis, the mutant shows reduced stimulation by MgATP2- and decreased Ki with valine compared to the wild-type enzyme); Saccharomyces cerevisiae [Lee 2006]
- H28A (site-directed mutagenesis, the mutant enzyme is much less able to catalyze the C-C bond formation as the wild-type enzyme, while the ability for C-C bond cleavage is still intact, the H28A variant shows an 8fold decrease in the formation of (R)-phenylacetylcarbinol (12%), but 1,2-diketone cleavage is nearly unaffected (78% conversion)); Azoarcus sp. [Loschonsky 2014a]
- H28A/N484A (site-directed mutagenesis, the double mutant catalyzes the addition of pyruvate to cyclohexane-1,2-dione, resulting in the formation of a tertiary alcohol, variant H28A/N484A shows acceptable formation of (R)-phenylacetylcarbinol (73%), but conversion toward the cleavage product is decreased by a factor of five (17% conversion), the mutant is also active with 1,2-diketone, e.g. cyclohexane-1,2-dione, in contrast to the wild-type enzyme, mutant substrate specificity amd enantioselectivity, overview); Azoarcus sp. [Loschonsky 2014a]
- H351F (5fold increase in Km-value, weak resistance to Londax and Cadre, difference in secondary structure compared to wild-type); Nicotiana tabacum [Oh 2001]
- H351M (18fold increase in Km-value, strong resistance to Londax and Cadre, difference in secondary structure compared to wild-type); Nicotiana tabacum [Oh 2001]
- H351Q (60fold increase in Km-value, strong resistance to Londax and Cadre, difference in secondary structure compared to wild-type); Nicotiana tabacum [Oh 2001]
- H351Q (naturally occuring mutation); Nicotiana tabacum [Duggleby 2008]
- H392M (no significant effects); Nicotiana tabacum [Oh 2001]
- H474R (site-directed mutagenesis); Thermus thermophilus [Cheng 2016]
- H474R (site-directed mutagenesis, the reaction specificity of acetolactate synthase from Thermus thermophilus is redirected to catalyze acetaldehyde formation to develop a thermophilic pyruvate decarboxylase. The mutation likely generates two new hydrogen bonds near the thiamine diphosphate-binding site. These hydrogen bonds might result in the better accessibility of H+ to the substrate-cofactor-enzyme intermediate and a shift in the reaction specificity of the enzyme); Thermus thermophilus [Cheng 2016]
- H474R (the mutant shows reduced activity compared to the wild type enzyme); Thermus thermophilus [Cheng 2016]
- H487F (no enzymic activity, no affinity for FAD); Nicotiana tabacum [Oh 2001]
- H487L (no enzymic activity, no affinity for FAD); Nicotiana tabacum [Oh 2001]
- H747R (mutation leads to 3fold increased acetaldehyde formation, with 30% decrease in acetolactate formation); Thermus thermophilus [Cheng 2016]
- H76A (site-directed mutagenesis, almost inactive mutant); Azoarcus sp. [Loschonsky 2014a]
- H76A/Q116A (site-directed mutagenesis, inactive mutant); Azoarcus sp. [Loschonsky 2014a]
- H84A (site-directed mutagenesis, the mutation leads to the loss of many hydrogen bonds among residues His84, Glu85, and Gln86 in wild-type enzyme); Mycobacterium tuberculosis [Baig 2014]
- H84A (the mutation leads to severe drop in catalytic activity with reduced affinity toward thiamine diphosphate); Mycobacterium tuberculosis [Baig 2014]
- H84T (site-directed mutagenesis, the enzyme shows reduced activity compared to the wild-type enzyme); Mycobacterium tuberculosis [Baig 2014]
- H84T (the mutation leads to severe drop in catalytic activity with reduced affinity toward thiamine diphosphate); Mycobacterium tuberculosis [Baig 2014]
- I106V/A135P (after in vitro reconstitution with large subunit, enzymic activity comparable to wild-type); Streptomyces virginiae [Kopecky 1999]
- K139R (site-directed mutagenesis); Thermus thermophilus [Cheng 2016]
- K139R (the mutant shows slightly reduced activity compared to the wild type enzyme); Thermus thermophilus [Cheng 2016]
- K176G (the naturally occuring mutation, substitution of two adenines to guanines in the ilvB gene, causes a cold-sensitive phenotype of mutant strain JH642. The acetolactate synthase efficiency in strain JH642 is reduced by 51fold); Bacillus subtilis [Wiegeshoff 2007]
- K218A (site-directed mutagenesis, the mutant shows reduced stimulation by MgATP2- and decreased Ki with valine compared to the wild-type enzyme); Saccharomyces cerevisiae [Lee 2006]
- K219Q (no residual activity, no binding of FAD); Nicotiana tabacum [Yoon 2002]
- K230A (mutation decreases the affinity to imazapic, imazaquin, and imazethapyr by approximately 31, 31, and 30%, respectively); Oryza sativa Japonica Group [Buffon 2020]
- K230A/R351A/W548A (mutations decrease the estimated free energy of binding for imazapic, imazaquin, and imazethapyr); Oryza sativa Japonica Group [Buffon 2020]
- K230A/W548A (mutations decrease the estimated free energy of binding for imazapic, imazaquin, and imazethapyr); Oryza sativa Japonica Group [Buffon 2020]
- K251D (naturally occuring mutation); Saccharomyces cerevisiae [Duggleby 2008]
- K251E (naturally occuring mutation); Saccharomyces cerevisiae [Duggleby 2008]
- K251N (naturally occuring mutation); Saccharomyces cerevisiae [Duggleby 2008]
- K251P (naturally occuring mutation); Saccharomyces cerevisiae [Duggleby 2008]
- K251T (naturally occuring mutation); Saccharomyces cerevisiae [Duggleby 2008]
- K255F (naturally occuring mutation); Nicotiana tabacum [Duggleby 2008]
- K255F (strong resistance to Londax, Cadre and N-(4,6-dimethylpyrimidin-2-yl)-5-methyl-6,7,8,8a-tetrahydro-5aH-cyclopenta[e][1,2,4]triazolo[1,5-a]pyrimidine-2-sulfonamide); Nicotiana tabacum [Yoon 2002]
- K255Q (naturally occuring mutation); Nicotiana tabacum [Duggleby 2008]
- K255Q (strong resistance to Londax, Cadre and N-(4,6-dimethylpyrimidin-2-yl)-5-methyl-6,7,8,8a-tetrahydro-5aH-cyclopenta[e][1,2,4]triazolo[1,5-a]pyrimidine-2-sulfonamide); Nicotiana tabacum [Yoon 2002]
- K299Q (no significant effects); Nicotiana tabacum [Yoon 2002]
- K40H (site-directed mutagenesis, the half-life of the mutant at 50°C is 44 h, compared to 81 h for the wild-type enzyme, the mutant enzyme shows reduced activity compared to the wild-type); Bacillus subtilis [Sommer 2015]
- K40I (site-directed mutagenesis, the half-life of the mutant at 50°C is 89 h, compared to 81 h for the wild-type enzyme, the mutant enzyme shows highly reduced activity compared to the wild-type); Bacillus subtilis [Sommer 2015]
- K40I (the mutant shows slightly improved activity towards 2-oxoisovalerate compared to the wild type enzyme); Bacillus subtilis [Sommer 2015]
- K40Y (site-directed mutagenesis, the half-life of the mutant at 50°C is 110 h, compared to 81 h for the wild-type enzyme, the mutant enzyme shows reduced activity compared to the wild-type); Bacillus subtilis [Sommer 2015]
- L131R site-directed mutagenesis of the regulatory subunit, the mutant is resistant to inhibition by valine; Escherichia coli [Kaplun 2006]
- L141A (5fold decrease in vmax value); Mycobacterium tuberculosis [Choi 2010]
- L16A site-directed mutagenesis of the regulatory subunit, the mutant shows increased sensitivity to valine inhibition compared to the wild-type subunit; Escherichia coli [Kaplun 2006]
- L177A (site-directed mutagenesis, the mutant shows reduced stimulation by MgATP2- and decreased Ki with valine compared to the wild-type enzyme); Saccharomyces cerevisiae [Lee 2006]
- L18F (mutation in the N-terminal part of the regulatory subunit ilvN, affecting regulation by valine. Mutation does not influence the interaction of the subunits); Streptomyces virginiae [Kyselkova 2010]
- L18F (no enzymic activity after in vitro reconstitution with large subunit); Streptomyces virginiae [Kopecky 1999]
- L222A (site-directed mutagenesis, the mutant shows reduced stimulation by MgATP2- and decreased Ki with valine compared to the wild-type enzyme); Saccharomyces cerevisiae [Lee 2006]
- L476M (about 34% of wild-type activity); Escherichia coli [Belenky 2012]
- L476M/Q480W (about 47% of wild-type activity); Escherichia coli [Belenky 2012]
- L9A site-directed mutagenesis of the regulatory subunit, the mutant shows slightly decreased sensitivity to valine inhibition compared to the wild-type subunit; Escherichia coli [Kaplun 2006]
- L9H site-directed mutagenesis of the regulatory subunit, the mutant is resistant to inhibition by valine; Escherichia coli [Kaplun 2006]
- L9V site-directed mutagenesis of the regulatory subunit, the mutant shows slightly decreased sensitivity to valine inhibition compared to the wild-type subunit; Escherichia coli [Kaplun 2006]
- M124E (naturally occuring mutation); Arabidopsis thaliana [Duggleby 2008]
- M250A (large decrease in activity, increase in Km-value); Escherichia coli [Tittmann 2005]
- M263A (about 16% of wild-type activity); Escherichia coli [Belenky 2012]
- M350C (naturally occuring mutation); Nicotiana tabacum [Duggleby 2008]
- M354C (naturally occuring mutation); Saccharomyces cerevisiae [Duggleby 2008]
- M354K (naturally occuring mutation); Saccharomyces cerevisiae [Duggleby 2008]
- M354V (naturally occuring mutation); Saccharomyces cerevisiae [Duggleby 2008]
- M460N (naturally occuring mutation); Escherichia coli [Duggleby 2008]
- M483N (site-directed mutagenesis, the mutant is inactivated at 50°C); Bacillus subtilis [Sommer 2015]
- M569C (naturally occuring mutation); Nicotiana tabacum [Duggleby 2008]
- M98E (the naturally occuring mutation reduces the enzyme's sensitivity to herbicides); Oryza sativa [Kawai 2007]
- M98H (the naturally occuring mutation reduces the enzyme's sensitivity to herbicides); Oryza sativa [Kawai 2007]
- M98I (the naturally occuring mutation reduces the enzyme's sensitivity to herbicides); Oryza sativa [Kawai 2007]
- N11A site-directed mutagenesis of the regulatory subunit, the mutant is resistant to inhibition by valine; Escherichia coli [Kaplun 2006]
- N11D site-directed mutagenesis of the regulatory subunit, the mutant shows highly decreased sensitivity to valine inhibition compared to the wild-type subunit; Escherichia coli [Kaplun 2006]
- N11H site-directed mutagenesis of the regulatory subunit, the mutant shows highly decreased sensitivity to valine inhibition compared to the wild-type subunit; Escherichia coli [Kaplun 2006]
- N29D site-directed mutagenesis of the regulatory subunit, the mutant shows highly decreased sensitivity to valine inhibition compared to the wild-type subunit; Escherichia coli [Kaplun 2006]
- N29H site-directed mutagenesis of the regulatory subunit, the mutant shows highly decreased sensitivity to valine inhibition compared to the wild-type subunit; Escherichia coli [Kaplun 2006]
- N484A (site-directed mutagenesis); Azoarcus sp. [Loschonsky 2014a]
- P126A (site-directed mutagenesis, the mutant exhibits similar kinetics but significantly lower activity compared to the wild-type enzyme); Mycobacterium tuberculosis [Baig 2013]
- P126A, (the mutant exhibits significantly lower activity than the wild type enzyme); Mycobacterium tuberculosis [Baig 2013]
- P126E (inactive); Mycobacterium tuberculosis [Baig 2013]
- P126E (site-directed mutagenesis, inactive mutant); Mycobacterium tuberculosis [Baig 2013]
- P126T (site-directed mutagenesis, the mutant exhibits significantly lower activity than wild-type enzyme and a significantly decreased preference toward thiamine diphosphate as cofactor); Mycobacterium tuberculosis [Baig 2013]
- P126T (the mutant exhibits significantly lower activity than the wild type enzyme); Mycobacterium tuberculosis [Baig 2013]
- P126V (site-directed mutagenesis, the mutant exhibits significantly lower activity than wild-type enzyme and a significantly decreased preference toward pyruvate as substrate); Mycobacterium tuberculosis [Baig 2013]
- P126V (the mutant exhibits significantly lower activity than the wild type enzyme); Mycobacterium tuberculosis [Baig 2013]
- P171A (the naturally occuring mutation reduces the enzyme's sensitivity to herbicides); Oryza sativa [Kawai 2007]
- P171Q (the naturally occuring mutation reduces the enzyme's sensitivity to herbicides); Oryza sativa [Kawai 2007]
- P171S (the naturally occuring mutation reduces the enzyme's sensitivity to herbicides); Oryza sativa [Kawai 2007]
- P192A (naturally occuring mutation); Saccharomyces cerevisiae [Duggleby 2008]
- P192E (naturally occuring mutation); Saccharomyces cerevisiae [Duggleby 2008]
- P192L (naturally occuring mutation); Saccharomyces cerevisiae [Duggleby 2008]
- P192Q (naturally occuring mutation); Saccharomyces cerevisiae [Duggleby 2008]
- P192R (naturally occuring mutation); Saccharomyces cerevisiae [Duggleby 2008]
- P192S (naturally occuring mutation); Saccharomyces cerevisiae [Duggleby 2008]
- P192V (naturally occuring mutation); Saccharomyces cerevisiae [Duggleby 2008]
- P192W (naturally occuring mutation); Saccharomyces cerevisiae [Duggleby 2008]
- P192Y (naturally occuring mutation); Saccharomyces cerevisiae [Duggleby 2008]
- P197A (mutation confers resistance to herbicide tribenuron. Mutation results in altered secondary structure, which stabilizes an ALS tertiary conformation that prevents tribenuron binding. Most common mutation among 28 populations resistant to tribenuron); Papaver rhoeas [Kaloumenos 2009]
- P197E (site-directed mutagenesis, the mutation confers broad-spectrum resistance across ALS inhibitors. A subpopulation (WRR04) is generated and is individually homozygous for the Pro197Glu substitution. The WRR04 population exhibits broad-spectrum resistance to tribenuron (318fold), pyrithiobac sodium (over 197fold), pyroxsulam (81fold), florasulam (over 36fold) and imazethapyr (11fold). The ALS from WRR04 shows high resistance to all the tested ALS inhibitors); Myosoton aquaticum [Liu 2015]
- P197E (the mutation leads to high resistance to inhibitors tribenuron, pyrithiobac sodium, pyroxsulam (TP, 81-fold), florasulam, and imazethapyr); Myosoton aquaticum [Liu 2015]
- P197H (the resistance mutation causes more than 200fold resistance to tribenuron-methyl and also greatly reduces the enzyme sensitivity to tribenuron-methyl and increases enzyme binding affinity for the substrate pyruvate); Descurainia sophia [Yang 2018]
- P197L (mutation confers resistance to herbicide tribenuron. Mutation results in altered secondary structure, which stabilizes an ALS tertiary conformation that prevents tribenuron binding); Papaver rhoeas [Kaloumenos 2009]
- P197L (the mutation causes serious cross-resistance to most types of enzyme inhibitors); Arabidopsis thaliana [Qu 2017]
- P197L (the resistance mutation causes more than 200fold resistance to tribenuron-methyl and also greatly reduces the enzyme sensitivity to tribenuron-methyl and increases enzyme binding affinity for the substrate pyruvate); Descurainia sophia [Yang 2018]
- P197R (mutation confers resistance to herbicide tribenuron. Mutation results in altered secondary structure, which stabilizes an ALS tertiary conformation that prevents tribenuron binding); Papaver rhoeas [Kaloumenos 2009]
- P197S (Nicotiana tabacum plants with transplastomic expression of mutant are specifically tolerant to pyrimidinylcarboxylate, imidazolinon, and sulfonylurea/pyrimidinylcarboxylate herbicides, respectively); Arabidopsis thaliana [Shimizu 2008]
- P197S (mutation confers resistance to herbicide tribenuron. Mutation results in altered secondary structure, which stabilizes an ALS tertiary conformation that prevents tribenuron binding); Papaver rhoeas [Kaloumenos 2009]
- P197S (naturally occuring mutation); Arabidopsis thaliana [Duggleby 2008]
- P197S (naturally occuring mutation leading to resistance against the sulfonylurea herbicide imazosulfuron); Schoenoplectiella juncoides [Yamato 2013]
- P197S (the mutant shows increased resistance against imazosulfuron); Schoenoplectiella juncoides [Yamato 2013]
- P197T (mutation confers resistance to herbicide tribenuron. Mutation results in altered secondary structure, which stabilizes an ALS tertiary conformation that prevents tribenuron binding); Papaver rhoeas [Kaloumenos 2009]
- P197T (naturally occuring mutation leading to resistance against the sulfonylurea herbicide imazosulfuron); Schoenoplectiella juncoides [Yamato 2013]
- P197T (the mutant shows increased resistance against imazosulfuron); Schoenoplectiella juncoides [Yamato 2013]
- P197T (the resistance mutation causes more than 200fold resistance to tribenuron-methyl and also greatly reduces the enzyme sensitivity to tribenuron-methyl and increases enzyme binding affinity for the substrate pyruvate); Descurainia sophia [Yang 2018]
- P206A (site-directed mutagenesis, the mutant shows reduced stimulation by MgATP2- and decreased Ki with valine compared to the wild-type enzyme); Saccharomyces cerevisiae [Lee 2006]
- P87A (site-directed mutagenesis, the half-life of the mutant at 50°C is 33 h, compared to 81 h for the wild-type enzyme, the mutant enzyme shows reduced activity compared to the wild-type); Bacillus subtilis [Sommer 2015]
- Q108stop (no enzymic activity after in vitro reconstitution with large subunit); Streptomyces virginiae [Kopecky 1999]
- Q110A (about 3% of wild-type activity); Escherichia coli [Vyazmensky 2011]
- Q110E (about 1.5% of wild-type activity); Escherichia coli [Vyazmensky 2011]
- Q110H (about 15% of wild-type activity); Escherichia coli [Vyazmensky 2011]
- Q110N (about 8% of wild-type activity); Escherichia coli [Vyazmensky 2011]
- Q112E (site-directed mutagenesis, the mutant enzyme exhibits about 50fold lower specific activity with significant reduction in kcat compared to the wild-type enzyme); Enterococcus faecalis [Lee 2015]
- Q112E (the mutant exhibits significantly lower specific activity with 70fold higher Ks for thiamine diphosphate compared to the wild type enzyme); Enterococcus faecalis [Lee 2015]
- Q112N (site-directed mutagenesis, the mutant enzyme exhibits about 50fold lower specific activity with significant reduction in kcat compared to the wild-type enzyme); Enterococcus faecalis [Lee 2015]
- Q112N (the mutant exhibits significantly lower specific activity with 15fold higher Ks for thiamine diphosphate compared to the wild type enzyme); Enterococcus faecalis [Lee 2015]
- Q112V (site-directed mutagenesis, the mutant enzyme exhibits about 50fold lower specific activity with significant reduction in kcat compared to the wild-type enzyme); Enterococcus faecalis [Lee 2015]
- Q112V (the mutant exhibits significantly lower specific activity with 10fold higher Ks for thiamine diphosphate compared to the wild type enzyme); Enterococcus faecalis [Lee 2015]
- Q116A (site-directed mutagenesis, inactive mutant); Azoarcus sp. [Loschonsky 2014a]
- Q124S (site-directed mutagenesis, the half-life of the mutant at 50°C is 42 h, compared to 81 h for the wild-type enzyme, the mutant enzyme shows reduced activity compared to the wild-type); Bacillus subtilis [Sommer 2015]
- Q411E (site-directed mutagenesis, the mutant enzyme exhibits increased specific activity and kcat compared to the wild-type enzyme); Enterococcus faecalis [Lee 2015]
- Q411E (the mutant shows a 10fold rise in Km and a 20fold increase in Ks for thiamine diphosphate compared to the wild type enzyme); Enterococcus faecalis [Lee 2015]
- Q411N (site-directed mutagenesis, the mutant enzyme has a 3fold increased Km compared to the wild-type enzyme); Enterococcus faecalis [Lee 2015]
- Q411N (the mutant exhibits increased specific activity and kcat compared to the wild type enzyme); Enterococcus faecalis [Lee 2015]
- Q424S (site-directed mutagenesis, the half-life of the mutant at 50°C is 104 h, compared to 81 h for the wild-type enzyme, the mutant enzyme shows increased activity compared to the wild-type); Bacillus subtilis [Sommer 2015]
- Q424S/Q487S (site-directed mutagenesis, the half-life of the mutant at 50°C is 94 h, compared to 81 h for the wild-type enzyme, the mutant enzyme shows highly reduced activity compared to the wild-type); Bacillus subtilis [Sommer 2015]
- Q480W (about 22% of wild-type activity); Escherichia coli [Belenky 2012]

References:
[Kopecky 1999] Kopecky, J.; Janata, J.; Pospisil, S.; Felsberg, J.; Spizek, J. Mutations in two distinct regions of acetolactate synthase regulatory subunit from Streptomyces cinnamonensis result in the lack of sensitivity to end-product inhibition (1999), Biochem. Biophys. Res. Commun., 266, 162-166.
[Oh 2001] Oh, K.J.; Park, E.J.; Yoon, M.Y.; Han, T.R.; Choi, J.D. Roles of histidine residues in tobacco acetolactate synthase (2001), Biochem. Biophys. Res. Commun., 282, 1237-1243.
[Yoon 2002] Yoon, T.Y.; Chung, S.M.; Chang, S.I.; Yoon, M.Y.; Hahn, T.R.; Choi, J.D. Roles of lysine 219 and 255 residues in tobacco acetolactate synthase (2002), Biochem. Biophys. Res. Commun., 293, 433-439.
[Kim 2004] Kim, J.; Beak, D.G.; Kim, Y.T.; Choi, J.D.; Yoon, M.Y. Effects of deletions at the C-terminus of tobacco acetohydroxyacid synthase on the enzyme activity and cofactor binding (2004), Biochem. J., 384, 59-68.
[Bar-Ilan 2001] Bar-Ilan, A.; Balan, V.; Tittmann, K.; Golbik, R.; Vyazmensky, M.; Hubner, G.; Barak, Z.; Chipman, D.M. Binding and activation of thiamin diphosphate in acetohydroxyacid synthase (2001), Biochemistry, 40, 11946-11954.
[Tittmann 2005] Tittmann, K.; Vyazmensky, M.; Hubner, G.; Barak, Z.; Chipman, D.M. The carboligation reaction of acetohydroxyacid synthase II: steady-state intermediate distributions in wild type and mutants by NMR (2005), Proc. Natl. Acad. Sci. USA, 102, 553-558.
[Lee 2006] Lee, Y.T.; Duggleby, R.G. Mutations in the regulatory subunit of yeast acetohydroxyacid synthase affect its activation by MgATP (2006), Biochem. J., 395, 331-336.
[Kaplun 2006] Kaplun, A.; Vyazmensky, M.; Zherdev, Y.; Belenky, I.; Slutzker, A.; Mendel, S.; Barak, Z.; Chipman, D.M.; Shaanan, B. Structure of the regulatory subunit of acetohydroxyacid synthase isozyme III from Escherichia coli (2006), J. Mol. Biol., 357, 951-963.
[Wiegeshoff 2007] Wiegeshoff, F.; Marahiel, M.A. Characterization of a mutation in the acetolactate synthase of Bacillus subtilis that causes a cold-sensitive phenotype (2007), FEMS Microbiol. Lett., 272, 30-34.
[Kopecky 2008] Kopecky, J.; Kyselkova, M.; Sigutova, L.; Pospisil, S.; Felsberg, J.; Spizek, J.; Janata, J. Deregulation of acetohydroxy-acid synthase: Loss of allosteric inhibition conferred by mutations in the catalytic subunit (2008), Folia Microbiol. (Praha), 53, 467-471.
[Kawai 2007] Kawai, K.; Kaku, K.; Izawa, N.; Shimizu, T.; Fukuda, A.; Tanaka, Y. A novel mutant acetolactate synthase gene from rice cells, which confers resistance to ALS-inhibiting herbicides (2007), J. Pestic. Sci., 32, 89-98.
[Okuzaki 2007] Okuzaki, A.; Shimizu, T.; Kaku, K.; Kawai, K.; Toriyama, K. A novel mutated acetolactate synthase gene conferring specific resistance to pyrimidinyl carboxy herbicides in rice (2007), Plant Mol. Biol., 64, 219-224.
[Duggleby 2008] Duggleby, R.G.; McCourt, J.A.; Guddat, L.W. Structure and mechanism of inhibition of plant acetohydroxyacid synthase (2008), Plant Physiol. Biochem., 46, 309-324.
[Shimizu 2008] Shimizu, M.; Goto, M.; Hanai, M.; Shimizu, T.; Izawa, N.; Kanamoto, H.; Tomizawa, K.; Yokota, A.; Kobayashi, H. Selectable tolerance to herbicides by mutated acetolactate synthase genes integrated into the chloroplast genome of tobacco (2008), Plant Physiol., 147, 1976-1983.
[Laplante 2009] Laplante, J.; Rajcan, I.; Tardif, F.J. Multiple allelic forms of acetohydroxyacid synthase are responsible for herbicide resistance in Setaria viridis (2009), Theor. Appl. Genet., 119, 577-585.
[Kaloumenos 2009] Kaloumenos, N.; Dordas, C.; Diamantidis, G.; Eleftherohorinos, I. Multiple Pro197 substitutions in the acetolactate synthase of corn poppy (Papaver rhoeas) confer resistance to tribenuron (2009), Weed Sci., 57, 362-368.
[Kyselkova 2010] Kyselkova, M.; Janata, J.; Sagova-Mareckova, M.; Kopecky, J. Subunit-subunit interactions are weakened in mutant forms of acetohydroxy acid synthase insensitive to valine inhibition (2010), Arch. Microbiol., 192, 195-200.
[Steinmetz 2010] Steinmetz, A.; Vyazmensky, M.; Meyer, D.; Barak, Z.E.; Golbik, R.; Chipman, D.M.; Tittmann, K. Valine 375 and phenylalanine 109 confer affinity and specificity for pyruvate as donor substrate in acetohydroxy acid synthase isozyme II from Escherichia coli (2010), Biochemistry, 49, 5188-5199.
[Vyazmensky 2011] Vyazmensky, M.; Steinmetz, A.; Meyer, D.; Golbik, R.; Barak, Z.; Tittmann, K.; Chipman, D.M. Significant catalytic roles for Glu47 and Gln 110 in all four of the C-C bond-making and -breaking steps of the reactions of acetohydroxyacid synthase II (2011), Biochemistry, 50, 3250-3260.
[Choi 2010] Choi, J.; Gedi, V.; Pham, C.; Ryu, K.; Lee, H.; Kim, G.; Yoon, M. Site-directed mutagenesis of catalytic and regulatory subunits of Mycobacterium tuberculosis acetohydroxyacid synthase (2010), Enzyme Microb. Technol., 46, 304-308.
[Belenky 2012] Belenky, I.; Steinmetz, A.; Vyazmensky, M.; Barak, Z.; Tittmann, K.; Chipman, D.M. Many of the functional differences between acetohydroxyacid synthase (AHAS) isozyme I and other AHASs are a result of the rapid formation and breakdown of the covalent acetolactate-thiamin diphosphate adduct in AHAS I (2012), FEBS J., 279, 1967-1979.
[Loschonsky 2014a] Loschonsky, S.; Wacker, T.; Waltzer, S.; Giovannini, P.P.; McLeish, M.J.; Andrade, S.L.; Mueller, M. Extended reaction scope of thiamine diphosphate dependent cyclohexane-1,2-dione hydrolase: from C-C bond cleavage to C-C bond ligation (2014), Angew. Chem. Int. Ed. Engl., 53, 14402-14406.
[Lee 2013a] Lee, M.; Lee, S.; Cho, J.; Ryu, S.; Koo, B.; Yoon, M. Role of a highly conserved and catalytically important glutamate-49 in the Enterococcus faecalis acetolactate synthase (2013), Bull. Korean Chem. Soc., 34, 669-672.
[Sommer 2015] Sommer, B.; von Moeller, H.; Haack, M.; Qoura, F.; Langner, C.; Bourenkov, G.; Garbe, D.; Loll, B.; Brueck, T. Detailed structure-function correlations of Bacillus subtilis acetolactate synthase (2015), ChemBioChem, 16, 110-118.
[Baig 2013] Baig, I.A.; Gedi, V.; Lee, S.C.; Koh, S.H.; Yoon, M.Y. Role of a highly conserved proline-126 in ThDP binding of Mycobacterium tuberculosis acetohydroxyacid synthase (2013), Enzyme Microb. Technol., 53, 243-249.
[Baig 2014] Baig, I.A.; Moon, J.Y.; Kim, M.S.; Koo, B.S.; Yoon, M.Y. Structural and functional significance of the highly-conserved residues in Mycobacterium tuberculosis acetohydroxyacid synthase (2014), Enzyme Microb. Technol., 58-59, 52-59.
[Lee 2015] Lee, S.C.; Jung, I.P.; Baig, I.A.; Chien, P.N.; La, I.J.; Yoon, M.Y. Mutational analysis of critical residues of FAD-independent catabolic acetolactate synthase from Enterococcus faecalis V583 (2015), Int. J. Biol. Macromol., 72, 104-109.
[Liu 2015] Liu, W.; Yuan, G.; Du, L.; Guo, W.; Li, L.; Bi, Y.; Wang, J. A novel Pro197Glu substitution in acetolactate synthase (ALS) confers broad-spectrum resistance across ALS inhibitors (2015), Pestic. Biochem. Physiol., 117, 31-38.
[Cheng 2016] Cheng, M.; Yoshiyasu, H.; Okano, K.; Ohtake, H.; Honda, K. Redirection of the reaction specificity of a thermophilic acetolactate synthase toward acetaldehyde formation (2016), PLoS ONE, 11, e0146146.
[Yamato 2013] Yamato, S.; Sada, Y.; Ikeda, H. Characterization of acetolactate synthase from sulfonylurea herbicide-resistant Schoenoplectus juncoides (2013), Weed Biol. Manag., 13, 104-113.
[Qu 2017] Qu, R.Y.; Yang, J.F.; Devendar, P.; Kang, W.M.; Liu, Y.C.; Chen, Q.; Niu, C.W.; Xi, Z.; Yang, G.F. Discovery of New 2-[(4,6-Dimethoxy-1,3,5-triazin-2-yl)oxy]-6-(substituted phenoxy)benzoic acids as flexible inhibitors of Arabidopsis thaliana acetohydroxyacid synthase and its P197L Mutant (2017), J. Agric. Food Chem., 65, 11170-11178 .
[Yang 2018] Yang, Q.; Deng, W.; Wang, S.; Liu, H.; Li, X.; Zheng, M. Effects of resistance mutations of Pro197, Asp376 and Trp574 on the characteristics of acetohydroxyacid synthase (AHAS) isozymes (2018), Pest Manag. Sci., 74, 1870-1879 .
[Buffon 2020] Buffon, G.; Lamb, T.I.; Lopes, M.C.B.; Sperotto, R.A.; Timmers, L.F.S.M. Push it to the limit Identification of novel amino acid changes on the acetolactate synthase enzyme of rice that putatively confer high level of tolerance to different imidazolinones (2020), Front. Bioeng. Biotechnol., 8, 73.
[Fang 2020] Fang, J.; Wan, C.; Wang, W.; Ma, L.; Wang, X.; Cheng, C.; Zhou, J.; Qiao, Y.; Wang, X. Engineering herbicide-tolerance rice expressing an acetohydroxyacid synthase with a single amino acid deletion (2020), Int. J. Mol. Sci., 21, 1265.